SPRY4
Type: protein
Organism: Homo sapiens
Identifier: Q9C004
Protein name: Protein sprouty homolog 4

Curated causal relations that act on it:
1. hsa-miR-31-5p (microRNA) represses the expression of SPRY4 by post transcriptional regulation.
  Evidence (PMID 29605672; Homo sapiens, HaCaT cell): Luciferase reporter assay showed that miR-31 mimics significantly repressed the luciferase activity of constructs containing Spry4 3'UTR elements.
2. FZD9 (Frizzled-9) represses the expression of SPRY4 by transcriptional regulation (indirect).
  Evidence (PMID 15705594; Homo sapiens): In NSCLC cells, Wnt-7a and Fzd-9 induced both cadherin and Sprouty-4 expression and stimulated the JNK pathway, but not beta-catenin/T cell factor activity.
3. WNT7A (Protein Wnt-7a) represses the expression of SPRY4 by transcriptional regulation (indirect).
  Evidence (PMID 15705594; Homo sapiens, non-small cell lung cancer cell): In NSCLC cells, Wnt-7a and Fzd-9 induced both cadherin and Sprouty-4 expression and stimulated the JNK pathway, but not beta-catenin/T cell factor activity.